EC 3.4.24.24: gelatinase A (BRENDA) (part 7 of 7)
Reaction: Cleavage of gelatin type I and collagen types IV, V, VII, X. Cleaves the collagen-like sequence Pro-Gln-Gly-/-Ile-Ala-Gly-Gln

Purification:
- as an inactive zymogen, rapid activation by 4-aminophenylmercuric acetate; Homo sapiens [Okada 1990]
- catalytic domain; Homo sapiens [Chen 2002]
- catalytic domain of mutated enzyme; Homo sapiens [Chen 2003]
- col-1 module; Homo sapiens [Gehrmann 2002]
- from pulmonary artery smooth muscle plasma membrane; Bos taurus [Das 2004]
- native MMP-2 from dentin inculding serial dilutions, method development; Homo sapiens [Mazzoni 2007]
- native, extracellular, inhibitor-free enzyme from glioblastoma cell line T98G cell culture medium; Homo sapiens [Higashi 2013]
- purification procedure; Homo sapiens [Murphy 1995]
- recombinant C domain; Homo sapiens [Wallon 1997]
- recombinant CBD1, CBD2 and CBD3 polypeptides and fibronectin type-II-like modelues of MMP-2 from Escherichia coli, by gelatin affinity chromatography; Homo sapiens [Robinet 2008]
- recombinant enzyme; Homo sapiens [Bigg 1997, Kleifeld 2001]
- recombinant enzyme from HeLa S3 cells, native enzyme purified from HT-1080 cells; Homo sapiens [Rosenblum 2003]
- recombinant His-tagged enzyme without pro-domain and isolated MMP-2 CBD domain from Escherichia coli inclusion bodies, after solubilization and refolding, by nickel affinity chromatography; Homo sapiens [Xu 2007]
- recombinant pro-gelatinase A; Homo sapiens [Hutton 1998]
- recombinant proMMP-2 expressed in Sf9 cells; Homo sapiens [Lee 2002]
- recombinant soluble enzyme from Escherichia coli cell-free extract by gelatin affinity chromatography; Homo sapiens [Goncalves 2012]
- recombinant soluble, refolded His-tagged MMP-2(111-461) from Escherichia coli by nickel affinity chromatography (eluted with 50 mM Tris-HCl, pH 8.0, containing 300 mM NaCl, 4 M urea, and 200 mM imidazole) and dialysis; Apostichopus japonicus [Yan 2018]
- renaturation of recombinant MMP-2 in truncated form from Escherichia coli strain BL21(DE3) inclusion bodies after nickel affinity chromatography; Cyprinus carpio [Wang 2014]
- second fibronectin type II module, residues 278-336, produced in Escherichia coli; Homo sapiens [Briknarova 1999]
- solubilized, refolded recombinant GST-tagged MMP-2 by glutathione affinity chromatography, removal of the tag; Homo sapiens [Higashi 2008]
- truncated MMP-2 catalytic domain MMP-2C; Homo sapiens [Feng 2002]
- with or without fibronectin-like insert; Homo sapiens [Cheng 2003]

Renaturation:
- recombinant GST-tagged enzyme from Escherichia coli inclusion bodies by solubilization of the inclusion bodies with guanidine-HCl followed by refolding by rapid dilution method; Homo sapiens [Higashi 2008]
- refolding of recombinant His-tagged MMP-2(111-461) from Escherichia coli strain BL21(DE3) dissolved with 4 M urea from inclusion bodies; Apostichopus japonicus [Yan 2018]
- renaturation of recombinant MMP-2 in truncated form from Escherichia coli strain BL21(DE3) inclusion bodies after nickel affinity chromatography; Cyprinus carpio [Wang 2014]
- solubilization of recombinant His-tagged enzyme without pro-domain and isolated MMP-2 CBD domain from Escherichia coli inclusion bodies with 8 M urea, 0.1 M NaH2PO4 and 0.01 M Tris-HCl, pH 8.0, followed by refolding; Homo sapiens [Xu 2007]

Application:
- in patients with degenerative disc disease, proenzyme levels in nucleus pulposus of intervertebral disc are higher at early stages of the disease. Proenzyme and tissue inhibitor of metalloproteinase-2 levels negatively correlate in herniated disc samples, and proenzyme levels negatively correlate with the collagen content; Homo sapiens [Kozaci 2006]
- diagnostics (assessment of enzyme for monitoring and screening patients with prostate cancer. Significant correlation of densitometric analysis of enzyme activity and indirect hemagglutination titer, and prostate-specific antigen parameters); Homo sapiens [Khorramizadeh 2005]
- diagnostics the MMP-2/TIMP-2 ratio may be of value in evaluating the prognosis in canine oronasal cavity tumors; Canis lupus familiaris [Nakaichi 2007]
- medicine (attractive therapeutic target for cancer invasion and metastasis, morbidity and mortality of cancer patients are directly related to the ability of tumor cells to metastasize, gelatinase A is required by metastazing tumor cells to traverse basement membrane at tissue bounaries and in blood vessels, therefore this enzyme is a promising target for the development of antitumor drugs); Homo sapiens [Cheng 2003]
- medicine (during gastric ulcer healing, enzyme expression as well as matrix metalloproteinase MMP-3 and MMP-13 are induced in stromal cells of the gastric mucosa bordering the ulcer. Gelatinolytic activity is increased during the healing and is associated with extracellular matrix of the healing mucosa and newly formed vessels. Enzyme mRNA is homogenously distributed in all layers of the ulcer bed); Rattus norvegicus [Calabro 2004]
- medicine (endogenous urokinase plasminogen activator from cultured hepatic stellate cells significantly induces the active forms of enzyme and matrix metalloproteinase MMP-9 in cirrhotic tissue slices. Transfection of hepatic stellate cells with urokinase plasminogen activator gene results in overactivation of enzyme and matrix metalloproteinases MMP-3 and MMP-9); Rattus norvegicus [Gonzalez-Cuevas 2006]
- medicine (enzyme is the main enzymatic activity of gelatinolysis in oral squamous cell carcinomas. The enzyme form/proform ratio obtained by zymography is significantly higher in T3 and T4 stages than in T1 and T2 stages); Homo sapiens [Kato 2005]
- medicine (inhibitors for use as potential therapeutic agents); Homo sapiens [Rosenblum 2003]
- medicine (only a minority of urine samples from patients with bladder cancer show enzyme activity); Homo sapiens [Di Carlo 2006]
- medicine (ratio of matrx metalloproteinases MMP-9/MMP-2 is enhanced in cancer patients compared with benign diseases and healthy individuals. No correlation between gelatinolytic activity and high tumoral marker values is found); Homo sapiens [Di Carlo 2005]
- medicine (topical treatment of chronic dermal ulcers); Homo sapiens [Whitlock 2007]
- medicine (understanding the detailed molecular structures and the comformational changes of MMP-2 in its zymogen, active, and inhibited states can aid in the rational design of anti-cancer drugs); Homo sapiens [Kleifeld 2001]
- synthesis (application of MMP-2 from sea cucumber (Stichopus japonicas) to prepare bioactive collagen hydrolysate); Apostichopus japonicus [Yan 2018]

Names used:
- 72 kDa type IV collagenase; Homo sapiens [Briknarova 1999]
- 72-kDa Gelatinase; Homo sapiens [Wallon 1997]
- GelA; Xenopus laevis [Hasebe 2006]
- gelatinase; Gallus gallus [Lesniak-Walentyn 2016]
- gelatinase A; Homo sapiens, Xenopus laevis, Rattus norvegicus [Hutton 1998, Feng 2002, Gehrmann 2002, Collier 2001, Tordai 1999, Lee 2002, Bigg 1997, Olson 1997, Wallon 1997, Kleifeld 2001, Chen 2002, Higashi 2003, Chen 2003, Lauer-Fields 2003, Rosenblum 2003, Tamura 1998, Cheng 2003, Briknarova 1999, Hasebe 2006, Monaco 2007, Moroy 2007, Higashi 2008, Robinet 2008, Ren 2019, Nejima 2017]
- human gelatinase A; Homo sapiens [Bigg 1997]
- human matrix metalloproteinase 2; Homo sapiens [Briknarova 1999]
- human matrix metalloproteinase-2; Homo sapiens [Gehrmann 2002, Kleifeld 2001, Rosenblum 2003]
- LvMMP-2; Penaeus vannamei [Lian 2019]
- matrix metallopeptidase 2; Homo sapiens [Musumeci 2015]
- matrix metalloprotease 2; Homo sapiens [Koo 2010]
- Matrix metalloproteinase 2; Homo sapiens, Rattus norvegicus, Penaeus vannamei [Xu 2007, Tao 2009, Ren 2019, Lian 2019, Baez 2019, Nicolai 2017]
- matrix metalloproteinase-2; Homo sapiens, Rattus norvegicus, Mus musculus, Canis lupus familiaris, Cyprinus carpio, Apostichopus japonicus [Feng 2002, Lee 2002, Wallon 1997, Chen 2002, Mountain 2007, Monaco 2007, Falcinelli 2007, Zhao 2007, Hwang 2006, Sariahmetoglu 2007, Kim 2006, Bogusiewicz 2007, Strek 2007, Higashi 2008, Gao 2007, Wu 2007, Nakaichi 2007, Lisboa 2009, Sato 2009, Momi 2009, Marquez-Aguirre 2009, Diaz 2010, Kawagoe 2013, Musumeci 2015, Koo 2012]
- matrix metalloproteinase-2; further papers [Higashi 2013, Goncalves 2012, Wang 2014, Ren 2019, Nejima 2017, Nishihama 2018, Abu Bakar 2019, Kopaliani 2016, Jana 2016, Yan 2018]
- matrix metalloprotenase-2; Homo sapiens [Robinet 2008]
- metalloproteinase-2; Homo sapiens [Lauer-Fields 2003]
- metrix metalloproteinase-2; Homo sapiens [Chen 2003]
- MMP-2; Homo sapiens, Xenopus laevis, Rattus norvegicus, Sus scrofa, Gallus gallus, Mus musculus, Canis lupus familiaris, Meriones unguiculatus, Cyprinus carpio, Penaeus vannamei, Apostichopus japonicus [Gehrmann 2002, Tordai 1999, Lee 2002, Bigg 1997, Olson 1997, Kleifeld 2001, Chen 2002, Chen 2003, Rosenblum 2003, Briknarova 1999, Hasebe 2006, Mountain 2007, Monaco 2007, Xu 2007, Moroy 2007, Falcinelli 2007, Zhao 2007, Emara 2006, Hwang 2006, Sariahmetoglu 2007, Kim 2006, Strek 2007, Higashi 2008, Jin 2007, Mazzoni 2007]
- MMP-2; further papers [Gao 2007, Rutges 2008, Robinet 2008, Wu 2007, Nakaichi 2007, Whitlock 2007, Sato 2009, Momi 2009, Marquez-Aguirre 2009, Akers 2012, Santos 2011, Koo 2010, Gomes 2011, Zhang 2011, Diaz 2010, Kawagoe 2013, Bauters 2015, Musumeci 2015, Koo 2012, Higashi 2013, Goncalves 2012, Wang 2014, Nejima 2017, Lesniak-Walentyn 2016, Lian 2019]
- MMP-2; further papers [Nishihama 2018, Baez 2019, Abu Bakar 2019, Jana 2016, Yan 2018, Nicolai 2017]
- MMP2; Homo sapiens, Rattus norvegicus [Tao 2009, Ren 2019, Kopaliani 2016]
- progelatinase; Homo sapiens [Nicolai 2017]
- Type IV collagenase; Homo sapiens [Tamura 1998, Goncalves 2012]

Organism:
- human; Homo sapiens [Collier 2001]

pH Optimum:
- 7.5 assay at; Homo sapiens [Higashi 2013]

Ki (mM):
- 0.00000000068 APP-IP-TIMP-2 pH 7.5, 37°C; Homo sapiens [Higashi 2013]

References:
[Okada 1990] Okada, Y.; Morodomi, T.; Enghild, J.J.; Suzuki, K.; Yasui, A.; Nakanishi, I.; Salvesen, G.; Nagase, H. Matrix metalloproteinase 2 from human rheumatoid synovial fibroblasts. Purification and activation of the precursor and enzymic properties (1990), Eur. J. Biochem., 194, 721-730.
[Murphy 1995] Murphy, G.; Crabbe, T. Gelatinases A and B (1995), Methods Enzymol., 248, 470-484.
[Hutton 1998] Hutton, M.; Willenbrock, F.; Brocklehurst, K.; Murphy, G. Kinetic analysis of the mechanism of interaction of full-length TIMP-2 and gelatinase A: evidence for the existence of a low-affinity intermediate (1998), Biochemistry, 37, 10094-10098.
[Feng 2002] Feng, Y.; Likos, J.J.; Zhu, L.; Woodward, H.; Munie, G.; McDonald, J.J.; Stevens, A.M.; Howard, C.P.; De Crescenzo, G.A.; Welsch, D.; Shieh, H.S.; Stallings, W.C. Solution structure and backbone dynamics of the catalytic domain of matrix metalloproteinase-2 complexed with a hydroxamic acid inhibitor (2002), Biochim. Biophys. Acta, 1598, 10-23.
[Gehrmann 2002] Gehrmann, M.; Briknarova, K.; Banyai, L.; Patthy, L.; Llinas, M. The col-1 module of human matrix metalloproteinase-2 (MMP-2): structural/functional relatedness between gelatin-binding fibronectin type II modules and lysine-binding kringle domains (2002), Biol. Chem., 383, 137-148.
[Collier 2001] Collier, I.E.; Saffarian, S.; Marmer, B.L.; Elson, E.L.; Goldberg, G. Substrate recognition by gelatinase A: the C-terminal domain facilitates surface diffusion (2001), Biophys. J., 81, 2370-2377.
[Tordai 1999] Tordai, H.; Patthy, L. The gelatin-binding site of the second type-II domain of gelatinase A/MMP-2 (1999), Eur. J. Biochem., 259, 513-518.
[Lee 2002] Lee, S.J.; Jang, J.W.; Kim, Y.M.; Lee, H.I.; Jeon, J.Y.; Kwon, Y.G.; Lee, S.T. Endostatin binds to the catalytic domain of matrix metalloproteinase-2 (2002), FEBS Lett., 519, 147-152.
[Bigg 1997] Bigg, H.F.; Shi, Y.E.; Liu, Y.E.; Steffensen, B.; Overall, C.M. Specific, high affinity binding of tissue inhibitor of metalloproteinases-4 (TIMP-4) to the COOH-terminal hemopexin-like domain of human gelatinase A. TIMP-4 binds progelatinase A and the COOH-terminal domain in a similar manner to TIMP-2 (1997), J. Biol. Chem., 272, 15496-15500.
[Olson 1997] Olson, M.W.; Gervasi, D.C.; Mobashery, S.; Fridman, R. Kinetic analysis of the binding of human matrix metalloproteinase-2 and -9 to tissue inhibitor of metalloproteinase (TIMP)-1 and TIMP-2 (1997), J. Biol. Chem., 272, 29975-29983.
[Wallon 1997] Wallon, U.M.; Overall, C.M. The hemopexin-like domain (C domain) of human gelatinase A (matrix metalloproteinase-2) requires Ca2+ for fibronectin and heparin binding. Binding properties of recombinant gelatinase A C domain to extracellular matrix and basement membrane components (1997), J. Biol. Chem., 272, 7473-7481.
[Kleifeld 2001] Kleifeld, O.; Kotra, L.P.; Gervasi, D.C.; Brown, S.; Bernardo, M.M.; Fridman, R.; Mobashery, S.; Sagi, I. X-ray absorption studies of human matrix metalloproteinase-2 (MMP-2) bound to a highly selective mechanism-based inhibitor. comparison with the latent and active forms of the enzyme (2001), J. Biol. Chem., 276, 17125-17131.
[Chen 2002] Chen, E.I.; Kridel, S.J.; Howard, E.W.; Li, W.; Godzik, A.; Smith, J.W. A unique substrate recognition profile for matrix metalloproteinase-2 (2002), J. Biol. Chem., 277, 4485-4491.
[Higashi 2003] Higashi, S.; Miyazaki, K. Identification of a region of beta-amyloid precursor protein essential for its gelatinase A inhibitory activity (2003), J. Biol. Chem., 278, 14020-14028.
[Chen 2003] Chen, E.I.; Li, W.; Godzik, A.; Howard, E.W.; Smith, J.W. A residue in the S2 subsite controls substrate selectivity of matrix metalloproteinase-2 and matrix metalloproteinase-9 (2003), J. Biol. Chem., 278, 17158-17163.
[Lauer-Fields 2003] Lauer-Fields, J.L.; Sritharan, T.; Stack, M.S.; Nagase, H.; Fields, G.B. Selective hydrolysis of triple-helical substrates by matrix metalloproteinase-2 and -9 (2003), J. Biol. Chem., 278, 18140-18145.
[Rosenblum 2003] Rosenblum, G.; Meroueh, S.O.; Kleifeld, O.; Brown, S.; Singson, S.P.; Fridman, R.; Mobashery, S.; Sagi, I. Structural basis for potent slow binding inhibition of human matrix metalloproteinase-2 (MMP-2) (2003), J. Biol. Chem., 278, 27009-27015.
[Tamura 1998] Tamura, Y.; Watanabe, F.; Nakatani, T.; Yasui, K.; Fuji, M.; Komurasaki, T.; Tsuzuki, H.; Maekawa, R.; Yoshioka, T.; Kawada, K.; Sugita, K.; Ohtani, M. Highly selective and orally active inhibitors of type IV collagenase (MMP-9 and MMP-2): N-sulfonylamino acid derivatives (1998), J. Med. Chem., 41, 640-649.
[Cheng 2003] Cheng, D.; Shen, Q.; Nan, F.; Qian, Z.; Ye, Q.Z. Purification and characterization of catalytic domains of gelatinase A with or without fibronectin insert for high-throughput inhibitor screening (2003), Protein Expr. Purif., 27, 63-74.
[Briknarova 1999] Briknarova, K.; Grishaev, A.; Banyai, L.; Tordai, H.; Patthy, L.; Llinas, M. The second type II module from human matrix metalloproteinase 2: structure, function and dynamics (1999), Structure, 7, 1235-1245.
[Kozaci 2006] Kozaci, L.D.; Guner, A.; Oktay, G.; Guner, G. Alterations in biochemical components of extracellular matrix in intervertebral disc herniation: role of MMP-2 and TIMP-2 in type II collagen loss (2006), Cell Biochem. Funct., 24, 431-436.
[Hasebe 2006] Hasebe, T.; Hartman, R.; Matsuda, H.; Shi, Y.B. Spatial and temporal expression profiles suggest the involvement of gelatinase A and membrane type 1 matrix metalloproteinase in amphibian metamorphosis (2006), Cell Tissue Res., 324, 105-116.
[Calabro 2004] Calabro, A.; Grappone, C.; Pellegrini, G.; Evangelista, S.; Tramontana, M.; Schuppan, D.; Herbst, H.; Milani, S. Spatial and temporal pattern of expression of interstitial collagenase, stromelysin/transin, gelatinase A, and TIMP-1 during experimental gastric ulcer healing (2004), Digestion, 70, 127-138.
[Di Carlo 2005] Di Carlo, A.; Terracciano, D.; Mariano, A.; Macchia, V. Matrix metalloproteinase-2 and matrix metalloproteinase-9 type IV collagenases in serum of patients with pleural effusions (2005), Int. J. Oncol., 26, 1363-1368.
[Khorramizadeh 2005] Khorramizadeh, M.R.; Aalizadeh, N.; Pezeshki, M.; Ghahary, A.; Zeraati, H.; Berahmeh, A.; Safa, O.; Saadat, F. Determination of gelatinase A using a modified indirect hemagglutination assay in human prostate cancer screening and assessment of its correlation with prostate-specific antigen parameters (2005), Int. J. Urol., 12, 637-643.
[Kato 2005] Kato, K.; Hara, A.; Kuno, T.; Kitaori, N.; Huilan, Z.; Mori, H.; Toida, M.; Shibata, T. Matrix metalloproteinases 2 and 9 in oral squamous cell carcinomas: manifestation and localization of their activity (2005), J. Cancer Res. Clin. Oncol., 131, 340-346.
[Gonzalez-Cuevas 2006] Gonzalez-Cuevas, J.; Bueno-Topete, M.; Armendariz-Borunda, J. Urokinase plasminogen activator stimulates function of active forms of stromelysin and gelatinases (MMP-2 and MMP-9) in cirrhotic tissue (2006), J. Gastroenterol. Hepatol., 21, 1544-1554.
[Das 2004] Das, S.; Mandal, M.; Mandal, A.; Chakraborti, T.; Chakraborti, S. Identification, purification and characterization of matrix metalloproteinase-2 in bovine pulmonary artery smooth muscle plasma membrane (2004), Mol. Cell. Biochem., 258, 73-89.
[Di Carlo 2006] Di Carlo, A.; Terracciano, D.; Mariano, A.; Macchia, V. Urinary gelatinase activities (matrix metalloproteinases 2 and 9) in human bladder tumors (2006), Oncol. Rep., 15, 1321-1326.
[Mountain 2007] Mountain, D.J.; Singh, M.; Menon, B.; Singh, K. Interleukin-1beta increases expression and activity of matrix metalloproteinase-2 in cardiac microvascular endothelial cells: role of PKCalpha/beta1 and MAPKs (2007), Am. J. Physiol. Cell Physiol., 292, C867-C875.
[Monaco 2007] Monaco, S.; Gioia, M.; Rodriguez, J.; Fasciglione, G.F.; Di Pierro, D.; Lupidi, G.; Krippahl, L.; Marini, S.; Coletta, M. Modulation of the proteolytic activity of matrix metalloproteinase-2 (gelatinase A) on fibrinogen (2007), Biochem. J., 402, 503-513.
[Xu 2007] Xu, X.; Chen, Z.; Wang, Y.; Bonewald, L.; Steffensen, B. Inhibition of MMP-2 gelatinolysis by targeting exodomain-substrate interactions (2007), Biochem. J., 406, 147-155.
[Moroy 2007] Moroy, G.; Denhez, C.; El Mourabit, H.; Toribio, A.; Dassonville, A.; Decarme, M.; Renault, J.H.; Mirand, C.; Bellon, G.; Sapi, J.; Alix, A.J.; Hornebeck, W.; Bourguet, E. Simultaneous presence of unsaturation and long alkyl chain at P1 of Ilomastat confers selectivity for gelatinase A (MMP-2) over gelatinase B (MMP-9) inhibition as shown by molecular modelling studies (2007), Bioorg. Med. Chem., 15, 4753-4766.
[Falcinelli 2007] Falcinelli, E.; Giannini, S.; Boschetti, E.; Gresele, P. Platelets release active matrix metalloproteinase-2 in vivo in humans at a site of vascular injury: lack of inhibition by aspirin (2007), Br. J. Haematol., 138, 221-230.
[Zhao 2007] Zhao, J.X.; Yang, L.P.; Wang, Y.F.; Qin, L.P.; Liu, D.Q.; Bai, C.X.; Nan, X.; Shi, S.S.; Pei, X.J. Gelatinolytic activity of matrix metalloproteinase-2 and matrix metalloproteinase-9 in rat brain after implantation of 9L rat glioma cells (2007), Eur. J. Neurol., 14, 510-516.
[Emara 2006] Emara, M.; Cheung, P.Y. Inhibition of sulfur compounds and antioxidants on MMP-2 and -9 at the activity level found during neonatal hypoxia-reoxygenation (2006), Eur. J. Pharmacol., 544, 168-173.
[Hwang 2006] Hwang, E.S.; Lee, H.J. Allyl isothiocyanate and its N-acetylcysteine conjugate suppress metastasis via inhibition of invasion, migration, and matrix metalloproteinase-2/-9 activities in SK-Hep 1 human hepatoma cells (2006), Exp. Biol. Med. (Maywood), 231, 421-430.
[Sariahmetoglu 2007] Sariahmetoglu, M.; Crawford, B.D.; Leon, H.; Sawicka, J.; Li, L.; Ballermann, B.J.; Holmes, C.; Berthiaume, L.G.; Holt, A.; Sawicki, G.; Schulz, R. Regulation of matrix metalloproteinase-2 (MMP-2) activity by phosphorylation (2007), FASEB J., 21, 2486-2495.
[Kim 2006] Kim, M.M.; Kim, S.K. Chitooligosaccharides inhibit activation and expression of matrix metalloproteinase-2 in human dermal fibroblasts (2006), FEBS Lett., 580, 2661-2666.
[Bogusiewicz 2007] Bogusiewicz, M.; Stryjecka-Zimmer, M.; Postawski, K.; Jakimiuk, A.J.; Rechberger, T. Activity of matrix metalloproteinase-2 and -9 and contents of their tissue inhibitors in uterine leiomyoma and corresponding myometrium (2007), Gynecol. Endocrinol., 23, 541-546.
[Strek 2007] Strek, M.; Gorlach, S.; Podsedek, A.; Sosnowska, D.; Koziolkiewicz, M.; Hrabec, Z.; Hrabec, E. Procyanidin oligomers from Japanese quince (Chaenomeles japonica) fruit inhibit activity of MMP-2 and MMP-9 metalloproteinases (2007), J. Agric. Food Chem., 55, 6447-6452.
[Higashi 2008] Higashi, S.; Miyazaki, K. Identification of amino acid residues of the matrix metalloproteinase-2 essential for its selective inhibition by beta-amyloid precursor protein-derived inhibitor (2008), J. Biol. Chem., 283, 10068-10078.
[Jin 2007] Jin, E.J.; Park, K.S.; Bang, O.S.; Kang, S.S. Akt signaling regulates actin organization via modulation of MMP-2 activity during chondrogenesis of chick wing limb bud mesenchymal cells (2007), J. Cell. Biochem., 102, 252-261.
[Mazzoni 2007] Mazzoni, A.; Mannello, F.; Tay, F.R.; Tonti, G.A.; Papa, S.; Mazzotti, G.; Di Lenarda, R.; Pashley, D.H.; Breschi, L. Zymographic analysis and characterization of MMP-2 and -9 forms in human sound dentin (2007), J. Dent. Res., 86, 436-440.
[Gao 2007] Gao, L.; Kang, L.; Chen, Q.; Chen, C.; Xu, B.; Jiang, S. Advanced glycation end products inhibit production and activity of matrix metalloproteinase-2 in human umbilical vein endothelial cells (2007), J. Int. Med. Res., 35, 709-715.
[Rutges 2008] Rutges, J.; Kummer, J.; Oner, F.; Verbout, A.; Castelein, R.; Roestenburg, H.; Dhert, W.; Creemers, L. Increased MMP-2 activity during intervertebral disc degeneration is correlated to MMP-14 levels (2008), J. Pathol., 214, 523-530.
[Robinet 2008] Robinet, A.; Emonard, H.; Banyai, L.; Laronze, J.Y.; Patthy, L.; Hornebeck, W.; Bellon, G. Collagen-binding domains of gelatinase A and thrombospondin-derived peptides impede endocytic clearance of active gelatinase A and promote HT1080 fibrosarcoma cell invasion (2008), Life Sci., 82, 376-382.
[Wu 2007] Wu, M.; Massaeli, H.; Durston, M.; Mesaeli, N. Differential expression and activity of matrix metalloproteinase-2 and -9 in the calreticulin deficient cells (2007), Matrix Biol., 26, 463-472.
[Nakaichi 2007] Nakaichi, M.; Yunuki, T.; Okuda, M.; Une, S.; Taura, Y. Activity of matrix metalloproteinase-2 (MMP-2) in canine oronasal tumors (2007), Res. Vet. Sci., 82, 271-279.
[Whitlock 2007] Whitlock, G.A.; Dack. K.N.; Dickinson, R.P.; Lewis M.L A novel series of highly selective inhibitors of MMP-3 (2007), Bioorg. Med. Chem. Lett., 17, 6750-6753.
[Tao 2009] Tao, P.; Fisher, J.F.; Shi, Q.; Vreven, T.; Mobashery, S.; Schlegel, H.B. Matrix metalloproteinase 2 inhibition: combined quantum mechanics and molecular mechanics studies of the inhibition mechanism of (4-phenoxyphenylsulfonyl)methylthiirane and its oxirane analogue (2009), Biochemistry, 48, 9839-9847.
[Lisboa 2009] Lisboa, R.A.; Lisboa, F.A.; de Castro Santos, G.; Andrade, M.V.; Cunha-Melo, J.R. Matrix metalloproteinase 2 activity decreases in human periodontal ligament fibroblast cultures submitted to simulated orthodontic force (2009), In Vitro Cell. Dev. Biol. Anim., 45, 614-621.
[Sato 2009] Sato, Y.; Kishi, J.; Suzuki, K.; Nakamura, H.; Hayakawa, T. Sonic extracts from a bacterium related to periapical disease activate gelatinase A and inactivate tissue inhibitor of metalloproteinases TIMP-1 and TIMP-2 (2009), Int. Endod. J., 42, 1104-1111.
[Momi 2009] Momi, S.; Falcinelli, E.; Giannini, S.; Ruggeri, L.; Cecchetti, L.; Corazzi, T.; Libert, C.; Gresele, P. Loss of matrix metalloproteinase 2 in platelets reduces arterial thrombosis in vivo (2009), J. Exp. Med., 206, 2365-2379.
[Marquez-Aguirre 2009] Marquez-Aguirre, A.; Sandoval-Rodriguez, A.; Gonzalez-Cuevas, J.; Bueno-Topete, M.; Navarro-Partida, J.; Arellano-Olivera, I.; Lucano-Landeros, S.; Armendariz-Borunda, J. Adenoviral delivery of dominant-negative transforming growth factor beta type II receptor up-regulates transcriptional repressor SKI-like oncogene, decreases matrix metalloproteinase 2 in hepatic stellate cell and prevents liver fibrosis in rats (2009), J. Gene Med., 11, 207-219.
[Akers 2012] Akers, W.J.; Xu, B.; Lee, H.; Sudlow, G.; Fields, G.B.; Achilefu, S.; Edwards, W.B. Detection of MMP-2 and MMP-9 activity in vivo with a triple-helical peptide optical probe (2012), Bioconjug. Chem., 23, 656-663.
[Santos 2011] Santos, F.C.; Rochel-Maia, S.S.; Fochi, R.A.; Justulin, L.A.; Santos, S.A.; Vilamaior, P.S.; Felisbino, S.L.; Goes, R.M.; Taboga, S.R. MMP-2 and MMP-9 localization and activity in the female prostate during estrous cycle (2011), Gen. Comp. Endocrinol., 173, 419-427.
[Koo 2010] Koo, B.H.; Han, J.H.; Yeom, Y.I.; Kim, D.S. Thrombin-dependent MMP-2 activity is regulated by heparan sulfate (2010), J. Biol. Chem., 285, 41270-41279.
[Gomes 2011] Gomes, J.R.; Omar, N.F.; dos Santos Neves, J.; Narvaes, E.A.; Novaes, P.D. Immunolocalization and activity of the MMP-9 and MMP-2 in odontogenic region of the rat incisor tooth after post shortening procedure (2011), J. Mol. Histol., 42, 153-159.
[Zhang 2011] Zhang, R.; Pan, X.; Huang, Z.; Weber, G.F.; Zhang, G. Osteopontin enhances the expression and activity of MMP-2 via the SDF-1/CXCR4 axis in hepatocellular carcinoma cell lines (2011), PLoS ONE, 6, e23831.
[Diaz 2010] Diaz, N.; Suarez, D.; Suarez, E. Kinetic and binding effects in peptide substrate selectivity of matrix metalloproteinase-2: molecular dynamics and QM/MM calculations (2010), Proteins, 78, 1-11.
[Kawagoe 2013] Kawagoe, M.; Tsuruga, E.; Oka, K.; Sawa, Y.; Ishikawa, H. Matrix metalloproteinase-2 degrades fibrillin-1 and fibrillin-2 of oxytalan fibers in the human eye and periodontal ligaments in vitro (2013), Acta Histochem. Cytochem., 46, 153-159.
[Bauters 2015] Bauters, D.; Scroyen, I.; Van Hul, M.; Lijnen, H. Gelatinase A (MMP-2) promotes murine adipogenesis (2015), Biochim. Biophys. Acta, 1850, 1449-1456.
[Musumeci 2015] Musumeci, G.; Magro, G.; Cardile, V.; Coco, M.; Marzagalli, R.; Castrogiovanni, P.; Imbesi, R.; Graziano, A.; Barone, F.; Di Rosa, M.; Castorina, S.; Castorina, A. Characterization of matrix metalloproteinase-2 and -9, ADAM-10 and N-cadherin expression in human glioblastoma multiforme (2015), Cell Tissue Res., 362, 45-60.
[Koo 2012] Koo, B.; Kim, Y.; Han, J.; Kim, D. Dimerization of matrix metalloproteinase-2 (MMP-2): functional implication in MMP-2 activation (2012), J. Biol. Chem., 287, 22643-22653.
[Higashi 2013] Higashi, S.; Hirose, T.; Takeuchi, T.; Miyazaki, K. Molecular design of a highly selective and strong protein inhibitor against matrix metalloproteinase-2 (MMP-2) (2013), J. Biol. Chem., 288, 9066-9076.
[Goncalves 2012] Goncalves, A.; Meschiari, C.; Stetler-Stevenson, W.; Nonato, M.; Alves, C.; Espreafico, E.; Gerlach, R. Expression of soluble and functional full-length human matrix metalloproteinase-2 in Escherichia coli (2012), J. Biotechnol., 157, 20-24.
[Wang 2014] Wang, C.; Zhan, C.; Cai, Q.; Du, C.; Liu, G.; Su, W.; Cao, M. Expression and characterization of common carp (Cyprinus carpio) matrix metalloproteinase-2 and its activity against type I collagen (2014), J. Biotechnol., 177, 45-52.
[Ren 2019] Ren, X.; Lamb, G.D.; Murphy, R.M. Distribution and activation of matrix metalloproteinase-2 in skeletal muscle fibers (2019), Am. J. Physiol. Cell Physiol., 317, C613-C625 .
[Nejima 2017] Nejima, D.; Zarkouna, Y.; Pujol, P.; Gammoudi, A.; Boussen, H.; Manai, M. Clinicopathologic and prognostic significance of gelatinase A in Tunisian colorectal cancer a case-control study (2017), Appl. Immunohistochem. Mol. Morphol., 25, 64-70 .
[Lesniak-Walentyn 2016] Lesniak-Walentyn, A.; Hrabia, A. Expression and localization of matrix metalloproteinases (MMP-2, -7, -9) and their tissue inhibitors (TIMP-2, -3) in the chicken oviduct during maturation (2016), Cell Tissue Res., 364, 185-197 .
[Lian 2019] Lian, Y.Y.; He, H.H.; Zhang, C.Z.; Li, X.C.; Chen, Y.H. Functional characterization of a matrix metalloproteinase 2 gene in Litopenaeus vannamei (2019), Fish Shellfish Immunol., 84, 404-413 .
[Nishihama 2018] Nishihama, K.; Yasuma, T.; Yano, Y.; D Alessandro-Gabazza, C.N.; Toda, M.; Hinneh, J.A.; Baffour Tonto, P.; Takeshita, A.; Totoki, T.; Mifuji-Moroka, R.; Kobayashi, T.; Iwasa, M.; Takei, Y.; Morser, J.; Cann, I.; Gabazza, E.C. Anti-apoptotic activity of human matrix metalloproteinase-2 attenuates diabetes mellitus (2018), Metab. Clin. Exp., 82, 88-99 .
[Baez 2019] Baez, I.B.; Sampieri, C.L.; Solano, F.C.; Martinez Cazares, M.T.; Montero, H.; Cuevas, R.Z. Activity of matrix metalloproteinase 2 and 9 isoforms in sputum samples from individuals infected with M. tuberculosis (2019), Microb. Pathog., 135, 103607 .
[Abu Bakar 2019] Abu Bakar, A.R.; Ripen, A.M.; Merican, A.F.; Mohamad, S.B. Enzymatic inhibitory activity of Ficus deltoidea leaf extract on matrix metalloproteinase-2, 8 and 9 (2019), Nat. Prod. Res., 33, 1765-1768 .
[Kopaliani 2016] Kopaliani, I.; Martin, M.; Zatschler, B.; Mueller, B.; Deussen, A. Whey peptide isoleucine-tryptophan inhibits expression and activity of matrix metalloproteinase-2 in rat aorta (2016), Peptides, 82, 52-59 .
[Jana 2016] Jana, S.; Chatterjee, K.; Ray, A.K.; DasMahapatra, P.; Swarnakar, S. Regulation of matrix metalloproteinase-2 activity by COX-2-PGE2-pAKT axis promotes angiogenesis in endometriosis (2016), PLoS ONE, 11, e0163540 .
[Yan 2018] Yan, L.; Jin, T.; Chen, Y.; Zhan, C.; Zhang, L.; Weng, L.; Liu, G.; Cao, M. Characterization of a recombinant matrix metalloproteinase-2 from sea cucumber (Stichopus japonicas) and its application to prepare bioactive collagen hydrolysate (2018), Process Biochem., 72, 63-70 .
[Nicolai 2017] Nicolai, E.; Sinibaldi, F.; Sannino, G.; Lagana, G.; Basoli, F.; Licoccia, S.; Cozza, P.; Santucci, R.; Piro, M.C. Omega-3 and omega-6 fatty acids act as inhibitors of the matrix metalloproteinase-2 and matrix metalloproteinase-9 activity (2017), Protein J., 36, 278-285 .